Relations of Homo sapiens TTC19 in Comparative Toxicogenomics Database, through Pathway Commons

TTC19 is affected by Resveratrol [PMID 23557933]; acrylamide [PMID 32763439]; all-trans-retinoic acid [PMID 33167477]; benzene [PMID 19162166]; bisphenol A [PMID 31601247]; cadmium atom [PMID 23369406, 24376830]; diazinon [PMID 22964155]; doxorubicin [PMID 29803840]; fulvestrant [PMID 31601247]; temozolomide [PMID 31758290]; thapsigargin [PMID 29453283]; tunicamycin [PMID 29453283]; valproic acid [PMID 17292431, 23179753, 25979313, 29154799].